iECBD_1354: Tryptophan metabolism
Organism: Escherichia coli 'BL21-Gold(DE3)pLysS AG'
1 reaction and 1 gene.

1. Tryptophan transaminase (TRPTA), EC 2.6.1.27
   2-Oxoglutarate + L-Tryptophan <-> L-Glutamate + Indolepyruvate C11H8NO3  (cytosol)
   Genes: ECBD_3979
   Rhea 14095, 14094; KEGG R00684; MetaNetX MNXR104947